# The Novobiocin Exporter (NbcE) Family (TC 2.A.115)

Transporter Classification Database family. Class 2: Electrochemical Potential-driven Transporters; subclass 2.A: Porters (uniporters, symporters, antiporters). 23 transport systems.

2.A.115.1.1  The YitT (UPF0750) efflux transporter of 280 aas and 6 pr 7 N-terminal TMSs. The 3-d structure is known (PDB# 3HLU_A).
  Example: YitT of Bacillus subtilis (P39803) [Bacteria]
  Substrates: novobiocin
  Protein: yitT (P39803) - UPF0750 membrane protein YitT - Bacillus subtilis (strain 168) - 5 TMS - Cell membrane / Multi-pass membrane protein
  PMIDs: 8226659, 9025291, 9353931, 9384377
  Pfam: PF02588, PF10035

2.A.115.1.2  The YxkD (UPF0750) membrane protein
  Example: YxkD of Bacillus subtilis (P94357) [Bacteria]
  Protein: yxkD (P94357) - UPF0750 membrane protein YxkD - Bacillus subtilis (strain 168) - 5 TMS - Cell membrane / Multi-pass membrane protein

2.A.115.1.3  The Hypothetical Protein, HP. 6 TMSs in a 2+2+2 arrangement.
  Example: HP of Rhizobium etli (Q2KCS0) [Bacteria]
  Protein: Q2KCS0 - Hypothetical conserved protein - Rhizobium etli (strain CFN 42 / ATCC 51251) - 6 TMS
  PMIDs: 16505379
  Pfam: PF02588

2.A.115.1.4  DUF161 protein of unknown function (6 TMSs in a 2+2+2 arrangement).
  Example: DUF161 protein of Brucella sp. NF 2653 (E0DTC9) [Bacteria]
  Protein: E0DTC9 - Putative uncharacterized protein - Brucella sp. NF 2653 - 6 TMS
  Pfam: PF02588

2.A.115.1.5  Conserved uncharacterized protein of 289 aas; DUF161 + DUF2179
  Example: HP of Desulfohalobium retbaense [Proteobacteria]
  Protein: C8X4B7 - Uncharacterized protein - Desulfohalobium retbaense (strain DSM 5692) - 5 TMS

2.A.115.1.6  DUF2179 protein of unknown function (3 TMSs)
  Example: DUF2179 protein of Mestoga prima (E0HYB9) [Bacteria]
  Protein: E0HYB9 - UPF0316 protein ThebaDRAFT_0822 - Thermotogales bacterium MesG1.Ag.4.2 - 3 TMS - Cell membrane / Multi-pass membrane protein
  Pfam: PF10035

2.A.115.1.7  Uncharacterized protein of 222 aas and 3 N-terminal TMSs.
  Example: Uncharacterized 3 TMS protein of Methanoregula boonei (A7I6E8) [Archaea]
  Protein: Mboo_0791 (A7I6E8) - UPF0316 protein Mboo_0791 - Methanoregula boonei (strain DSM 21154 / JCM 14090 / 6A8) - 3 TMS - Cell membrane / Multi-pass membrane protein
  Pfam: PF10035

2.A.115.1.8  DUF2179 protein of 196 aas
  Example: DUF2179 protein of Petrotoga mobilis [Thermotogae]
  Protein: A9BEW3 - UPF0316 protein Pmob_0092 - Petrotoga mobilis (strain DSM 10674 / SJ95) - 3 TMS - Cell membrane / Multi-pass membrane protein

2.A.115.2.1  The 5 TMS YczE protein. May be distantly related to CirC (5TMSs; 9.B.98.1.4).
  Example: YczE of Bacillus subtilis (E0U2C9) [Bacteria]
  Protein: E0U2C9 - Integral inner membrane protein regulating antibiotic production - Bacillus subtilis subsp. spizizenii (strain ATCC 23059 / NRRL B-14472 / W23) - 5 TMS
  Pfam: PF02588

2.A.115.2.2  The 5 TMS YyaS protein
  Example: YyaS of Bacillus pseudofirmus (D3FUL0) [Bacteria]
  Protein: D3FUL0 - Putative uncharacterized protein - Bacillus pseudofirmus (strain OF4) - 5 TMS
  Pfam: PF02588

2.A.115.2.3  The 5 TMS membrane protein, 5-MP
  Example: 5-MP of Enterococcus faecalis (F2MS25) [Bacteria]
  Protein: F2MS25 - Brp/Blh family beta-carotene 15,15'-monooxygenase - Enterococcus faecalis (strain ATCC 47077 / OG1RF) - 5 TMS
  PMIDs: 18611278

2.A.115.2.4  Novobiocin exporter, NbcE, of 195 aas and 4 or 5 TMSs (Pagliai et al. 2010).
  Example: Novobiocin exporter of Lactobacillus brevis [Firmicutes]
  Substrates: novobiocin
  Protein: Q03SX2 - Predicted membrane protein - Lactobacillus brevis (strain ATCC 367 / JCM 1170) - 4 TMS

2.A.115.2.5  COG2364 homologue of 221 aas
  Example: COG2364 homologue of Bacillus cereus [Firmicutes]
  Protein: B7HXR7 - Putative membrane protein - Bacillus cereus (strain AH187) - 5 TMS

2.A.115.2.6  Hypothetical protein of 238 aas
  Example: HP of Kytococcus sedentarius [Actinobacteria]
  Protein: C7NLF6 - Predicted membrane protein - Kytococcus sedentarius (strain ATCC 14392 / DSM 20547 / CCM 314 / 541) - 4 TMS

2.A.115.2.7  Hypotheitical protein of 224 aas
  Example: HP of Thermobifida fusca [Actinobacteria]
  Protein: Q47Q85 - Putative uncharacterized protein - Thermobifida fusca (strain YX) - 5 TMS

2.A.115.2.8  Hypothetical protein of 222 aas
  Example: HP of Brachyspira hyodysenteriae [Spirochaetes]
  Protein: C0QYK9 - Uncharacterized protein - Brachyspira hyodysenteriae (strain ATCC 49526 / WA1) - 6 TMS

2.A.115.2.9  Uncharacterized protein of 238 aas
  Example: UP of Eubacterium eligens [Firmicutes]
  Protein: C4Z6U8 - Uncharacterized protein - Eubacterium eligens (strain ATCC 27750 / VPI C15-48) - 6 TMS

2.A.115.2.10  Uncharacterized protein of 215 aas
  Example: UP of Methanocorpusculum labreanum [Euryarchaea]
  Protein: MLAB_RS05550 (A2SSB1) - Putative uncharacterized protein - Methanocorpusculum labreanum (strain ATCC 43576 / DSM 4855 / Z) - 6 TMS

2.A.115.2.11  Hypothetical 6 TMS protein, HP
  Example: HP of Haloplasma contractile (F7PTN4) [Bacteria]
  Protein: F7PTN4 - Putative uncharacterized protein - Haloplasma contractile SSD-17B - 6 TMS
  PMIDs: 21705599

2.A.115.2.12  Uncharacterized protein of 212 aas
  Example: UP of Faecalibacterium prausnitzii [Firmicutes]
  Protein: D4K897 - Predicted membrane protein - Faecalibacterium prausnitzii SL3/3 - 4 TMS

2.A.115.2.13  Uncharacterized protein of 205 aas
  Example: UP of Clostridium difficile [Firmicutes]
  Protein: Q184R6 - Putative membrane protein - Clostridium difficile (strain 630) - 6 TMS

2.A.115.2.14  Fusion protein of DUF161 membrane domain of 6 TMSs with a cytidylate kinase 2 domain; 428 aas
  Example: Fusion protein of Slackia heliotrinireducens [Actinobacteria]
  Protein: C7N858 - Predicted membrane protein - Slackia heliotrinireducens (strain ATCC 29202 / DSM 20476 / NCTC 11029 / RHS 1) - 6 TMS

2.A.115.2.15  Uncharacterized protein of 222 aas
  Example: UP of Deinococcus radiodurans [Deinococcus/Thermus]
  Protein: Q9RT90 - Uncharacterized protein - Deinococcus radiodurans (strain ATCC 13939 / DSM 20539 / JCM 16871 / LMG 4051 / NBRC 15346 / NCIMB 9279 / R1 / VKM B-1422) - 5 TMS